Cavin4 (MGI:MGI:1915266)
GO-CAM causal activity model. Organism: Mus musculus.

Annotated activities:
- Cavin4 has GTPase activator activity [PMID 18332105]
- Cavin4 acts causally upstream of or within positive regulation of transcription by RNA polymerase II [PMID 18332105]
- Cavin4 acts causally upstream of or within cardiac myofibril assembly [PMID 18332105]
- Cavin4 acts causally upstream of or within Rho protein signal transduction [PMID 18332105]
Other statements:
- Cavin4 (located in Z disc (part of cardiac muscle cell)) [PMID 18332105]
- Cavin4 (located in Z disc) [PMID 18332105]
- Cavin4 (located in cytoplasm (part of cardiac muscle cell)) [PMID 18332105]
- Cavin4 (located in cytoplasm) [PMID 18332105]